forkhead box protein Q
KEGG ortholog K09410
Symbol: FOXQ, HFH1

Functional classification:
* KEGG Orthology (KO) > Brite Hierarchies > Protein families: genetic information processing > Transcription factors
* Transcription factors > Eukaryotic type > Helix-turn-helix > Fork head/winged helix other regulators

Genes in model organisms:
* Homo sapiens (human): FOXQ1
* Mus musculus (house mouse): Foxq1
* Rattus norvegicus (rat): Foxq1
* Danio rerio (zebrafish): foxq1a, foxq1b

References:
* Potter CS et al. Evidence that the satin hair mutant gene Foxq1 is among multiple and functionally diverse regulatory targets for Hoxc13 during hair follicle differentiation. J Biol Chem 281:29245-55 (2006) doi:10.1074/jbc.M603646200
